Pathway figure: Synthetic pathway of water-soluble curcumin connected to amino acid sodium salts 3
Paper: PMC9620780
